ADP-L-glycero-beta-D-manno-heptose biosynthesis in Nitrobacter hamburgensis (strain DSM 10229 / NCIMB 13809 / X14)

Class: Nucleotide-sugar biosynthesis

Sub-pathway: ADP-L-glycero-beta-D-manno-heptose from D-glycero-beta-D-manno-heptose 7-phosphate
Step 1 of 4: Bifunctional protein HldE, gene hldE (Nham_1299), UniProt Q1QNS3, EC 2.7.1.167, 2.7.7.70
  D-glycero-beta-D-manno-heptose 7-phosphate + ATP = D-glycero-beta-D-manno-heptose 1,7-bisphosphate + ADP + H(+) [RHEA:27473]
  D-glycero-beta-D-manno-heptose 1-phosphate + ATP + H(+) = ADP-D-glycero-beta-D-manno-heptose + diphosphate [RHEA:27465]
  Evidence for the pathway: by sequence model
Step 3 of 4: Bifunctional protein HldE, gene hldE (Nham_1299), UniProt Q1QNS3, EC 2.7.1.167, 2.7.7.70
  D-glycero-beta-D-manno-heptose 7-phosphate + ATP = D-glycero-beta-D-manno-heptose 1,7-bisphosphate + ADP + H(+) [RHEA:27473]
  D-glycero-beta-D-manno-heptose 1-phosphate + ATP + H(+) = ADP-D-glycero-beta-D-manno-heptose + diphosphate [RHEA:27465]
  Evidence for the pathway: by sequence model
